# References for The TRPA1-activating Peptide, Tx Ueg-12-1 (Tx-Ueg) Family (TC 8.B.33)

Logashina, Y.A., R.G. Solstad, K.S. Mineev, Y.V. Korolkova, I.V. Mosharova, I.A. Dyachenko, V.A. Palikov, Y.A. Palikova, A.N. Murashev, A.S. Arseniev, S.A. Kozlov, K. Stensvåg, T. Haug, and Y.A. Andreev. (2017). New Disulfide-Stabilized Fold Provides Sea Anemone Peptide to Exhibit Both Antimicrobial and TRPA1 Potentiating Properties. Toxins (Basel) 9:.